Resveratrol induces cell cycle arrest and apoptosis with docetaxel in prostate cancer cells via a p53/ p21WAF1/CIP1 and p27KIP1 pathway
Resveratrol induces cell cycle arrest and apoptosis with docetaxel in prostate cancer cells via a p53/ p21WAF1/CIP1 and p27KIP1 pathway. Santosh Kumar Singh, et al. Oncotarget. 2017 Mar 7;8(10):17216-17228. PMC5370034, F6

As illustrated in the figure, cell cycle has four distinct phases: G1 or gap 1(cells grow and prepare to synthesize), S or synthesis (DNA Synthesizes), G2 or second gap (cells ready to divide) and M or mitosis phase (cell division occur). The cell cycle progression is controlled by a series of signaling cascade by which cell replicates its DNA thus allowing cell division and growth. The expression of the key regulatory gene p53 was elevated with the resveratrol treatment and also with the combination of RES+ DTX at the 48h time point. P53 acts as a transcription factor by binding to specific DNA sequences and induce the increased expression of pro-apoptotic gene BAX and cell cycle inhibitors p21WAF1/CIP1and p27KIP1. The up-regulation of BAX and down-regulation of the anti-apoptotic (BCL-2 family) gene causes the release of cytochrome C from mitochondria into the cytosol and activates caspase cascade family protein cleaved PARP that induced the apoptosis. Moreover, the p21WAF1/CIP1and p27KIP1 binds to cyclin D, E /CDK complex and inhibits kinase activity, and blocks the G1/S transition of the cells. The treatment with RES arrests the transition of cells at G2/M checkpoint by altering the CDK1/cyclin B complex formation. Moreover, the elevated level of p21WAF1/CIP1and p27KIP1 inhibits cell cycle progression through the interaction with PCNA and stops the further DNA replication.

Candidate Homo sapiens genes, from OCR of the figure and alias matching: BAX, BID, PCNA, CDK2
